1-Hydroxypyrene (cpd10218) in ModelSEED biochemistry

formula C16H10O, charge 0, mass 218.0; SMILES Oc1ccc2ccc3cccc4ccc1c2c34; InChIKey BIJNHUAPTJVVNQ-UHFFFAOYSA-N

KEGG C14519

Formed in:
- Pyrene-1,2-oxide <=> 1-Hydroxypyrene (rxn16032)
Consumed in:
- O2 + 2 H+ + 1-Hydroxypyrene => H2O + 1-Hydroxypyrene-6,7-oxide (rxn16033, EC 1.14.-.-)
- O2 + 2 H+ + 1-Hydroxypyrene => H2O + 1-Hydroxypyrene-7,8-oxide (rxn16036, EC 1.14.-.-)
- S-Adenosyl-L-methionine + 1-Hydroxypyrene <=> S-Adenosyl-homocysteine + H+ + 1-Methoxypyrene (rxn16039, EC 2.1.1.-)
- 1-Hydroxypyrene => 1-Pyrenylsulfate (rxn16043, EC 2.8.2.-)